beta-D-Glucuronosyl-(1->3)-N-acetyl-beta-D-galactosaminyl-(1->4)-beta-D-glucuronosylproteoglycan
KEGG compound C15578

Reactions:
- UDP-glucuronate + N-Acetyl-beta-D-galactosaminyl-(1->4)-beta-D-glucuronosylproteoglycan <=> UDP + beta-D-Glucuronosyl-(1->3)-N-acetyl-beta-D-galactosaminyl-(1->4)-beta-D-glucuronosylproteoglycan (R07336, EC 2.4.1.226)
